# ZENTELLA_GA_GA1-3-1H_DN

Organism: Arabidopsis thaliana
Source: PlantGSEA

Down-GA-Responsive Genes by ga1-3 ar 1h in the atGenExpress Dataset (Table S2 PubmedID:17933900)

Bioactive gibberellins (GAs) are phytohormones that regulate growth and development throughout the life cycle of plants. DELLA proteins are conserved growth repressors that modulate all aspects of GA responses. These GA-signaling repressors are nuclear localized and likely function as transcriptional regulators. Recent studies demonstrated that GA, upon binding to its receptor, derepresses its signaling pathway by binding directly to DELLA proteins and targeting them for rapid degraDation via the ubiquitin-proteasome pathway. Therefore, eluciDating the signaling events immediately downstream of DELLA is key to our understanding of how GA controls plant development. Two sets of microarray studies followed by quantitative RT-PCR analysis allowed us to identify 14 early GA-responsive genes that are also early DELLA-responsive in Arabidopsis thaliana seedlings. Chromatin immunoprecipitation provided evidence for in vivo association of DELLA with promoters of eight of these putative DELLA target genes. Expression of all 14 genes was downregulated by GA and upregulated by DELLA. Our study reveals that DELLA proteins play two important roles in GA signaling: (1) they help establish GA homeostasis by direct feedback regulation on the expression of GA biosynthetic and GA receptor genes, and (2) they promote the expression of downstream negative components that are putative transcription factors/regulators or ubiquitin E2/E3 enzymes. In addition, one of the putative DELLA targets, XERICO, promotes accumulation of abscisic acid (ABA) that antagonizes GA effects. Therefore, DELLA may restrict GA-promoted processes by modulating both GA and ABA pathways

Genes (125):
ACR3, ACS10, ADR1, AIF1, ASG5, AT1G05710, AT1G12990, AT1G13930, AT1G15490, AT1G15670, AT1G23205, AT1G23850, AT1G24530, AT1G25510, AT1G28100, AT1G28190, AT1G54120, AT1G60590, AT1G61660, AT1G68580, AT1G80850, AT2G16750, AT2G28400, AT2G34310, AT2G38640,
AT2G41890, AT3G02910, AT3G03770, AT3G05180, AT3G07210, AT3G13000, AT3G21690, AT3G45260, AT3G45900, AT4G01960, AT4G16447, AT4G36970, AT4G37240, AT4G39140, AT4G40080, AT5G01740, AT5G17760, AT5G19340, AT5G19730, AT5G27930, AT5G28300, AT5G36160, AT5G37740, AT5G40540, AT5G41050,
AT5G41400, AT5G43180, AT5G43910, AT5G47620, AT5G48800, AT5G49710, AT5G50900, AT5G53420, AT5G54980, AT5G62210, ATPK7, BAS1, BEN1, bHLH093, BT4, CAD5, CCR3, CINV2, CMPG1, cox2, CRK3, CYCP3;2, CYP707A3, CYP711A1, CYP71B28,
CYP96A12, DREB26, F8H, FAO3, GA20OX2, GA2OX2, GA3OX1, GASA5, GBF6, GID1A, GID1B, HAT22, HB22, HCD1, HSFB4, IQD22, KNAT4, KUP9, LBD4, LBO1, LHW, LSH3, MSS3, NLA, OZF2,
PLP6, REV, RING, RTFL8, RTM2, SAUR36, SAUR9, SCL3, SLY1, SOL1, SOT16, TAR2, TLP1, TRM13, TRM14, UGT72E2, UGT74F2, UGT76C2, UGT76E11, WOX13, WRKY18, WRKY47, WRKY60, XERICO, ZFP5

Authors: Liming Lai and Xijin Ge
Collection: Literature
